STRADA (STE20-related kinase adaptor alpha)
Signalling relations curated in SPIKE. Organism: Homo sapiens.

Interacts with: STK11 (Y2H) [PMID 12805220, 15733851]